# Oxetacaine
KEGG drug group DG00299

[Class]
  Neuropsychiatric agent
  DG02030  Anesthetics
  DG01675  Local anesthetic
  DG01673  Amide type local anesthetic
  DG01675  Local anesthetic
  DG01673  Amide type local anesthetic
  Gastrointestinal agent
  DG01975  Agents for peptic ulcer

[Members]
  D01152  Oxethazaine (JP17/USAN); Oxetacaine (INN)  <JP>
  D08311  Oxetacaine hydrochloride

[Comment]
  ATC code: C05AD06
